Veligrotug (USAN/INN)
KEGG drug D12952
Also called: Veligrotug-vvze; Lumvoa (TN)

## Properties
Formula: C6580H10160N1752O2038S40
Exact mass: 147609.4068
Mol weight: 147700.26
Type: Peptide Monoclonal antibody
Sequence: (Heavy chain) QVQLVQSGAE VVKPGASVKL SCKASGYTFT SYWMHWVKQR PGQGLEWIGE INPSNGRTNY NQKFQGKATL TVDKSSSTAY MQLSSLTSED SAVYYFARGR PDYYGSSKWY FDVWGQGTTV TVSSASTKGP SVFPLAPSSK STSGGTAALG CLVKDYFPEP VTVSWNSGAL TSGVHTFPAV LQSSGLYSLS SVVTVPSSSL GTQTYICNVN HKPSNTKVDK KVEPKSCDKT HTCPPCPAPE LLGGPSVFLF PPKPKDTLMI SRTPEVTCVV VDVSHEDPEV KFNWYVDGVE VHNAKTKPRE EQYNSTYRVV SVLTVLHQDW LNGKEYKCKV SNKALPAPIE KTISKAKGQP REPQVYTLPP SRDELTKNQV SLTCLVKGFY PSDIAVEWES NGQPENNYKT TPPVLDSDGS FFLYSKLTVD KSRWQQGNVF SCSVMHEALH NHYTQKSLSL SPGK (Light chain) DVVMTQTPLS LPVSLGDPAS ISCRSSQSIV HSNVNTYLEW YLQKPGQSPR LLIYKVSNRF SGVPDRFSGS GAGTDFTLRI SRVEAEDLGI YYCFQGSHVP PTFGGGTKLE IKRTVAAPSV FIFPPSDEQL KSGTASVVCL LNNFYPREAK VQWKVDNALQ SGNSQESVTE QDSKDSTYSL SSTLTLSKAD YEKHKVYACE VTHQGLSSPV TKSFNRGEC (Disulfide bridge: H151-H207, H227-L219, H233-H'233, H236-H'236, H268-H328, H374-H432, H'151-H'207, H'227-L'219, H'268-H'328, H'374-H'432, L23-L93, L139-L199, L'23-L'93, L'139-L'199)

## Efficacy
Autoimmune disease treatment, Anti-IGF1R antibody

## Diseases
Thyroid eye disease

## Targets
IGF1R (CD221)

## Pathways of the targets
Endocytosis (hsa04144)
mTOR signaling pathway (hsa04150)
PI3K-Akt signaling pathway (hsa04151)
AMPK signaling pathway (hsa04152)
Longevity regulating pathway (hsa04211)

## Classification
Target-based classification of drugs > Protein kinases > Receptor tyrosine kinases (RTK) > INSR family > IGF1R (CD221)
New drug approvals in the USA [br08319.html] > New molecular entities and new therapeutic biological products
New drug approvals in the USA, Europe and Japan [br08328.html] > Approval dates by FDA, EMA and PMDA

## Comment
Treatment of thyroid eye disease

## Cross-references
CAS: 2728655-31-8
PubChem: 500141102
